AMP biosynthesis via salvage pathway in Erwinia tasmaniensis (strain DSM 17950 / CFBP 7177 / CIP 109463 / NCPPB 4357 / Et1/99)

Class: Purine metabolism

Sub-pathway: AMP from ADP
Step 1 of 1: Adenylate kinase, gene adk (ETA_24650), UniProt B2VHX2, EC 2.7.4.3
  AMP + ATP = 2 ADP [RHEA:12973]
  Location: Cytoplasm
  Function: Catalyzes the reversible transfer of the terminal phosphate group between ATP and AMP. Plays an important role in cellular energy homeostasis and in adenine nucleotide metabolism.
  Evidence for the pathway: by sequence model

Sub-pathway: AMP from adenine
Step 1 of 1: Adenine phosphoribosyltransferase, gene apt (ETA_24750), UniProt B2VHU9, EC 2.4.2.7
  AMP + diphosphate = 5-phospho-alpha-D-ribose 1-diphosphate + adenine [RHEA:16609]
  Location: Cytoplasm
  Evidence for the pathway: by sequence model
